One subsystem of OptFlux repository model iOD907, a genome-scale metabolic model of Kluyveromyces lactis NRRL Y-1140: 15 reactions and 10 genes.

1. R06260 C3 (DolichylphosphateD-mannose+G10596<=>Dolichylphosphate+G10597), EC 2.4.1.260
   G10617_Dolichyl phosphate D-mannose + G10596 <-> G10622_Dolichyl phosphate + G10597  (cytoplasmic)
   Genes: ALG12_KLULA_KLLA0C08591g
   KEGG R06260

2. R06261 C3 (DolichylphosphateD-mannose+G10597<=>Dolichylphosphate+G00007), EC 2.4.1.261
   G10617_Dolichyl phosphate D-mannose + G10597 <-> G00007 + G10622_Dolichyl phosphate  (cytoplasmic)
   Genes: ALG9_KLULA_KLLA0D19404g
   KEGG R06261

3. R06258 C3 (DolichylphosphateD-mannose+G00006<=>Dolichylphosphate+G10595), EC 2.4.1.258
   G00006 + G10617_Dolichyl phosphate D-mannose <-> G10595 + G10622_Dolichyl phosphate  (cytoplasmic)
   Genes: ALG3_KLLA0E20747g
   KEGG R06258

4. R05982 C3 (G00011+4H2O<=>G00012+4D-Mannose), EC 3.2.1.113
   4 C00001 H2O + G00011 <-> G00012 + 4 C00159 D-Mannose  (cytoplasmic)
   Genes: MNS1_KLULA_KLLA0B04356g
   KEGG R05982

5. R05970 C3 (UDP-N-acetyl-D-glucosamine+N-Acetyl-D-glucosaminyldiphosphodolichol<=>UDP+N,N'-Chitobiosyldiphosphodolichol), EC 2.4.1.141
   G10610_UDP-N-acetyl-D-glucosamine + G00001_N-Acetyl-D-glucosaminyldiphosphodolichol <-> G10619_UDP + G00002_N,N'-Chitobiosyldiphosphodolichol  (cytoplasmic)
   Genes: ALG14_KLLA0F18865g and ALG13_KLLA0A04774g
   KEGG R05970

6. R05972 C3 (GDP-D-mannose+N,N'-Chitobiosyldiphosphodolichol<=>GDP+G00003), EC 2.4.1.142
   G00002_N,N'-Chitobiosyldiphosphodolichol + G10614_GDP-D-mannose <-> G10620_GDP + G00003  (cytoplasmic)
   Genes: ALG1_KLLA0B09405g
   KEGG R05972

7. R06238 C3 (GDP-D-mannose+G00004<=>GDP+G00005), EC 2.4.1.257
   G10614_GDP-D-mannose + G00004 <-> G10620_GDP + G00005  (cytoplasmic)
   Genes: ALG2_KLLA0B02420g
   KEGG R06238

8. R05973 C3 (GDP-D-mannose+G00003<=>GDP+G00004), EC 2.4.1.132
   G00003 + G10614_GDP-D-mannose <-> G10620_GDP + G00004  (cytoplasmic)
   Genes: ALG2_KLLA0B02420g
   KEGG R05973

9. R06128 C3 (G10526+GDP-D-mannose<=>G00006+GDP), EC 2.4.1.131
   G10526 + G10614_GDP-D-mannose <-> G10620_GDP + G00006  (cytoplasmic)
   Genes: ALG11_KLLA0F03817g
   KEGG R06128

10. R06127 C3 (G00005+GDP-D-mannose<=>G10526+GDP), EC 2.4.1.131
   G00005 + G10614_GDP-D-mannose <-> G10526 + G10620_GDP  (cytoplasmic)
   Genes: ALG11_KLLA0F03817g
   KEGG R06127

11. R05976 C3 (Proteinasparagine+G00008<=>Dolichyldiphosphate+G00009), EC 2.4.99.18
   G00008 + C03021_Protein asparagine_C5H7N3O3R2 <-> G00009 + C00621_Dolichyl diphosphate_C20H38O7P2(C5H8)n  (cytoplasmic)
   Genes: STT3_KLULA_KLLA0C11627g
   KEGG R05976

12. R05976 C8 (Proteinasparagine+G00008<=>Dolichyldiphosphate+G00009), EC 2.4.99.18
   G00008 + C03021_Protein asparagine_C5H7N3O3R2 <-> G00009 + C00621_Dolichyl diphosphate_C20H38O7P2(C5H8)n  (endoplasmic_reticulum)
   Genes: STT3_KLULA_KLLA0C11627g
   KEGG R05976

13. R06260 C8 (DolichylphosphateD-mannose+G10596<=>Dolichylphosphate+G10597), EC 2.4.1.260
   G10617_Dolichyl phosphate D-mannose + G10596 <-> G10597 + G10622_Dolichyl phosphate  (endoplasmic_reticulum)
   Genes: ALG12_KLULA_KLLA0C08591g
   KEGG R06260

14. R06258 C8 (DolichylphosphateD-mannose+G00006<=>Dolichylphosphate+G10595), EC 2.4.1.258
   G10617_Dolichyl phosphate D-mannose + G00006 <-> G10595 + G10622_Dolichyl phosphate  (endoplasmic_reticulum)
   Genes: ALG3_KLLA0E20747g
   KEGG R06258

15. R06261 C8 (DolichylphosphateD-mannose+G10597<=>Dolichylphosphate+G00007), EC 2.4.1.261
   G10617_Dolichyl phosphate D-mannose + G10597 <-> G10622_Dolichyl phosphate + G00007  (endoplasmic_reticulum)
   Genes: ALG9_KLULA_KLLA0D19404g
   KEGG R06261

Genes: ALG9_KLULA_KLLA0D19404g, ALG12_KLULA_KLLA0C08591g, ALG2_KLLA0B02420g, ALG3_KLLA0E20747g, ALG11_KLLA0F03817g, MNS1_KLULA_KLLA0B04356g, ALG14_KLLA0F18865g, ALG13_KLLA0A04774g, STT3_KLULA_KLLA0C11627g, ALG1_KLLA0B09405g

Subsystem: N-Glycan biosynthesis and Various types of N-glycan biosynthesis